EC 1.17.4.1: ribonucleoside-diphosphate reductase (BRENDA) (part 10 of 10)
Reaction: 2'-deoxyribonucleoside 5'-diphosphate + thioredoxin disulfide + H2O = ribonucleoside 5'-diphosphate + thioredoxin

Protein in Pyrococcus furiosus: rnr (E7FHX6) [Riera 1997]
Substrates and products in Pyrococcus furiosus: CDP + reduced dithiothreitol -> 2'-dCDP + oxidized dithiothreitol + H2O [Riera 1997]
Cofactors in Pyrococcus furiosus: adenosylcobalamin (absolutely requires adenosylcobalamin (as a radical generator) for activity, KM: 0.001 mM) [Riera 1997]
Inhibitors (-) in Pyrococcus furiosus: dATP [Riera 1997]
Specific activity in Pyrococcus furiosus: 0.51 µmol/min/mg (pH 7.5, 80°C) [Riera 1997]
pH optimum in Pyrococcus furiosus: 7.5 (assay at) [Riera 1997]
Temperature optimum in Pyrococcus furiosus: 80 °C (assay at) [Riera 1997]
Names used in Pyrococcus furiosus: ribonucleotide reductase [Riera 1997]; RNR [Riera 1997]

Protein in Enterobacteria phage T6: studied in [Lammers 1983, Holmgren 1981]
Substrates and products in Enterobacteria phage T6: ribonucleoside diphosphate + reduced thioredoxin => 2'-deoxyribonucleoside diphosphate + oxidized thioredoxin + H2O [Lammers 1983, Holmgren 1981]
Activators (+) in Enterobacteria phage T6: ATP [Lammers 1983, Holmgren 1981]; dGTP [Lammers 1983, Holmgren 1981]; dTTP [Lammers 1983, Holmgren 1981]
Inhibitors (-) in Enterobacteria phage T6: dATP (inhibition of ADP reduction) [Holmgren 1981]; dGTP [Holmgren 1981]; dTTP [Holmgren 1981]

Protein in Escherichia phage T2: studied in [Holmgren 1981]
Substrates and products in Escherichia phage T2: ribonucleoside diphosphate + reduced thioredoxin => 2'-deoxyribonucleoside diphosphate + oxidized thioredoxin + H2O [Holmgren 1981]
Activators (+) in Escherichia phage T2: ATP [Holmgren 1981]; dGTP [Holmgren 1981]; dTTP [Holmgren 1981]
Inhibitors (-) in Escherichia phage T2: dATP (inhibition of ADP reduction) [Holmgren 1981]; dGTP [Holmgren 1981]; dTTP [Holmgren 1981]

Protein in Kitasatospora aureofaciens: studied in [Racay 1996]
Substrates and products in Kitasatospora aureofaciens: ribonucleoside diphosphate + reduced thioredoxin => 2'-deoxyribonucleoside diphosphate + oxidized thioredoxin + H2O [Racay 1996]
Metals and ions in Kitasatospora aureofaciens: Ca2+ (activity depends on Ca2+) [Racay 1996]
Specific activity in Kitasatospora aureofaciens: 0.1 µmol/min/mg [Racay 1996]
Subunits in Kitasatospora aureofaciens: dimer (2 * 60200, dimer appears to dissociate in the absence of Ca2+ into monomers, SDS-PAGE) [Racay 1996]
Molecular weight in Kitasatospora aureofaciens: 60200 Da (2 * 60200, dimer appears to dissociate in the absence of Ca2+ into monomers, SDS-PAGE) [Racay 1996]; 125900 Da (5 mM Ca2+, gel filtration) [Racay 1996]
Purification in Kitasatospora aureofaciens: streptomycin, DEAE-Sepharose, Phenyl-Sepharose, Heparin-Sepharose, Sephacryl S-200 [Racay 1996]

Protein in Plasmodium falciparum: 3D7 [Bracchi-Ricard 2005]
Subunits in Plasmodium falciparum: tetramer (alpha2,betabeta, 2 * 96900 (PFR1) + 1 * 40600 (PFR2) + 1 * 39000 (PFR4), SDS-PAGE) [Bracchi-Ricard 2005]
Molecular weight in Plasmodium falciparum: 39000 Da (alpha2,betabeta, 2 * 96900 (PFR1) + 1 * 40600 (PFR2) + 1 * 39000 (PFR4), SDS-PAGE) [Bracchi-Ricard 2005]; 40600 Da (alpha2,betabeta, 2 * 96900 (PFR1) + 1 * 40600 (PFR2) + 1 * 39000 (PFR4), SDS-PAGE) [Bracchi-Ricard 2005]; 96900 Da (alpha2,betabeta, 2 * 96900 (PFR1) + 1 * 40600 (PFR2) + 1 * 39000 (PFR4), SDS-PAGE) [Bracchi-Ricard 2005]; 250000 Da (gel filtration) [Bracchi-Ricard 2005]
Names used in Plasmodium falciparum: ribonucleotide reductase [Bracchi-Ricard 2005]; RNR [Bracchi-Ricard 2005]

Protein in Platyrrhini: monkey kidney cells BSC-40 induced by vaccina virus strain WR, activity may be virally encoded [Slabaugh 1984]
Substrates and products in Platyrrhini: ribonucleoside diphosphate + reduced thioredoxin => 2'-deoxyribonucleoside diphosphate + oxidized thioredoxin + H2O [Slabaugh 1984]
Inhibitors (-) in Platyrrhini: dATP (inhibition of CDP reduction) [Slabaugh 1984]; dTTP (inhibition of CDP reduction) [Slabaugh 1984]; EDTA (1 mM, 72% inhibition) [Slabaugh 1984]; Hydroxyurea [Slabaugh 1984]
Source tissue in Platyrrhini: BSC-40 cell [Slabaugh 1984]

Protein in Auxenochlorella pyrenoidosa: studied in [Feller 1976]
Substrates and products in Auxenochlorella pyrenoidosa: ribonucleoside diphosphate + reduced thioredoxin => 2'-deoxyribonucleoside diphosphate + oxidized thioredoxin + H2O [Feller 1976]
Metals and ions in Auxenochlorella pyrenoidosa: Iron (no stimulation by iron ions) [Feller 1976]; no stimulation by Mg2+ or Fe2+/Fe3+ [Feller 1976]
Activators (+) in Auxenochlorella pyrenoidosa: ATP (stimulation of CDP reduction) [Feller 1976]
Inhibitors (-) in Auxenochlorella pyrenoidosa: dATP (inhibition of CDP reduction) [Feller 1976]; dTTP (inhibition of CDP reduction) [Feller 1976]

Protein in Bacillus subtilis JH624: studied in [Zhang 2011, Parker 2014]
Substrates and products in Bacillus subtilis JH624: dCDP + DTT disulfide + H2O <=> CDP + DTT (in the assays for the Fe- and Mn-loaded recombinant NrdF, a 10fold excess of recombinant NrdE is used, CDP is the substrate, ATP or dATP is the effector, and DTT is the reductant) [Zhang 2011]; in the presence of rNrdE, ATP, and CDP, Mn(III)2-Y* and Fe(III)2-Y* rNrdF generate dCDP at rates of 132 and 10 nmol min/mg, respectively [Zhang 2011]; CDP + dithiothreitol -> 2'-dCDP + oxidized dithiothreitol + H2O [Parker 2014]; CDP + thioredoxin A -> 2'-dCDP + thioredoxin A disulfide + H2O [Parker 2014]; CDP + thioredoxin YosR -> 2'-dCDP + thioredoxin YosR disulfide + H2O [Parker 2014]; Bacillus subtilis ribonucleotide reductase can be assayed as a holo-enzyme by using equivalent amounts of each subunit [Parker 2014]

Protein in Bacteroides fragilis: nrdA and nrdB genes encoding a CDP reductase are induced by oxidative stress [Smalley 2002]
Activators (+) in Bacteroides fragilis: ATP [Smalley 2002]
Inhibitors (-) in Bacteroides fragilis: dATP (inhibition of CDP reduction in the presence of ATP) [Smalley 2002]; Hydroxyurea [Smalley 2002]
Cloning in Bacteroides fragilis: expression of nrdA and nrdB genes encoding a CDP reductase in Escherichia coli [Smalley 2002]

Protein in Corynebacterium phage P1201: studied in [Kan 2011]
Variants in Corynebacterium phage P1201: G392S (temperature-sensitive protein with complete splicing activity at 17 and 28°C but not at 37°C or higher) [Kan 2011]; G392S/C539G (the cleavage at the ribonucleotide reductase RIR1 intein C-terminus is blocked, but other cleavage activities can be efficiently performed at 17°C. The mutant variant possesses the properties of low-temperature-induced cleavage at the intein N-terminus) [Kan 2011]; mutations of resiude C539, the N-terminal residue of the C-extein in the ribonucleotide reductase RIR1 protein, lead to changes of pattern and level of protein-splicing activities [Kan 2011]
Names used in Corynebacterium phage P1201: RIR1 [Kan 2011]

Organism in unnamed organism: Molt 4F cells [Lammers 1983]; Ehrlich ascites tumor cells [Lammers 1983]; Novikoff hepatoma cells [Lammers 1983]; green algae [Lammers 1983]

Protein in Leishmania donovani MHOM/IN/1983/AG83: studied in [Sen 2008]
Natural substrates and products in Leishmania donovani MHOM/IN/1983/AG83: CDP + thioredoxin -> 2'-deoxyCDP + thioredoxin disulfide + H2O [Sen 2008]; ribonucleoside diphosphate + thioredoxin -> 2'-deoxyribonucleoside diphosphate + thioredoxin disulfide + H2O (the enzyme catalyses the rate-limiting step of DNA synthesis in the pathogen) [Sen 2008]
Substrates and products in Leishmania donovani MHOM/IN/1983/AG83: ribonucleoside diphosphate + thioredoxin -> 2'-deoxyribonucleoside diphosphate + thioredoxin disulfide + H2O (classical pathway via tyrosyl radical) [Sen 2008]

Protein in Bacillus anthracis: BC_1354 (Q81G56) [Crona 2011]
Function in Bacillus anthracis: physiological function (the properties of tyrosyl radical metalloprotein NrdF loaded with iron or manganese are in general similar for interaction with catalyitc subunit NrdE and flavodoxin protein NrdI. The enzyme activity in presence of manganese is approximately an order of magnitude higher than that in presence of iron in the presence of the class specific physiological reductant NrdH) [Crona 2011]
Molecular weight in Bacillus anthracis: 79800 Da (subunit NrdE, SDS-PAGE and calculated) [Crona 2011]
Names used in Bacillus anthracis: NrdE [Crona 2011]

Protein in Bifidobacterium longum subsp. Longum: studied in [Alnajar 2017]
Function in Bifidobacterium longum subsp. Longum: comparative analyses of ribonucleotide reductase homologs. Results of homology modeling studies indicate that most of the bifidobacteria-specific conserved signature indels are located within the surface loops of the ribonucleotide reductases, and of these, a large 43 amino acid insert in the class III ribonucleotide reductase homolog forms an extension of the allosteric regulatory site known to be essential for protein function. Preliminary docking studies suggest that this large conserved signature indels may be playing a role in enhancing the stability of the RNR dimer complex [Alnajar 2017]
Names used in Bifidobacterium longum subsp. Longum: class Ib ribonucleotide reductase [Alnajar 2017]; class Ib RNR [Alnajar 2017]

Protein in Thermotoga maritima: nrdJ (O33839) [Larsson 2004]
Substrates and products in Thermotoga maritima: GDP + reduced thioredoxin -> 2'-dGDP + thioredoxin disulfide + H2O [Larsson 2004]
Crystal structure in Thermotoga maritima: hanging drop method, crystal structures of the dimeric class II RNR in complex with four cognate allosteric specificity effector-substrate pairs (dTTP-GDP, dGTP-ADP, dATP-CDP or dATP-UDP), as well as structures with only the different effectors (dATP, dTTP or dGTP) [Larsson 2004]

Protein in Escherichia coli overproducing: overproducing strain [Thelander 1978]
Substrates and products in Escherichia coli overproducing: ribonucleoside diphosphate + reduced thioredoxin => 2'-deoxyribonucleoside diphosphate + oxidized thioredoxin + H2O [Thelander 1978]

Protein in Cinqassovirus aeh1: studied in [Friedrich 2007]
Variants in Cinqassovirus aeh1: insertion of homing endonuclease gene mobE into the nrdA gene coding for the large subunit of ribonucleotide-diphosphate reductase. The insertion splits nrdA into two independent genes but does not inactivate NrdA function. The reconstituted complex of NrdA-a, NrdA-b and sunbunit NrdB has enzymic activity [Friedrich 2007]

Protein in Corynebacterium glutamicum R163: gene nrdF encoding subunit R2F [Abbouni 2009]
Substrates and products in Corynebacterium glutamicum R163: CDP as substrate [Abbouni 2009]

Protein in Streptococcus sanguinis SK36: nrdE (A3CLZ6), nrdF (A3CLZ4) (A3CLZ6: subunit alpha (NrdE), A3CLZ4: subunit beta (NrdF)) [Makhlynets 2014]
Substrates and products in Streptococcus sanguinis SK36: CDP + thioredoxin -> 2'-dCDP + thioredoxin disulfide + H2O [Makhlynets 2014]

Protein in Escherichia coli GR536: genes nrdE and nrdF encoding the subunits alpha2 and beta2 [Cotruvo 2011]

Protein in Escherichia coli K-12 CM735: genes nrdA and nrdB encoding subunits R1 and R2, respectively [Sanchez-Romero 2011]

Protein in Bacillus anthracis ATCC 14579: BC_1354 (Q81G56) [Crona 2011]

Protein in Bacillus cereus ATCC 14579: BC_1355 (Q81G55) [Lofstad 2016]

Protein in Bifidobacterium longum subsp. Longum ATCC 15707: studied in [Alnajar 2017]

References:
[Thelander 1978] Thelander, L.; Sjöberg, B.M.; Eriksson, S. Ribonucleoside diphosphate reductase (Escherichia coli) (1978), Methods Enzymol., 51, 227-237.
[Lammers 1983] Lammers, M.; Follmann, H. The ribonucleotide reductases - a unique group of metalloenzymes essential for cell proliferation (1983), Struct. Bonding, 54, 27-91.
[Slabaugh 1984] Slabaugh, M.B.; Johnson, T.L.; Mathews, C.K. Vaccinia virus induces ribonucleotide reductase in primate cells (1984), J. Virol., 52, 507-514.
[Holmgren 1981] Holmgren, A. Regulation of ribonucleotide reductase (1981), Curr. Top. Cell. Regul., 19, 47-76.
[Feller 1976] Feller, W.; Follmann, H. Ribonucleotide reductase activity in green algae (1976), Biochem. Biophys. Res. Commun., 70, 752-758.
[Racay 1996] Racay, P.; Kollarova, M. Purification and partial characterization of Ca2+-dependent ribonucleotide reductase from Streptomyces aureofaciens (1996), Biochem. Mol. Biol. Int., 38, 493-500.
[Smalley 2002] Smalley, D.; Rocha, E.R.; Smith, C.J. Aerobic-type ribonucleotide reductase in the anaerobe Bacteroides fragilis (2002), J. Bacteriol., 184, 895-903.
[Bracchi-Ricard 2005] Bracchi-Ricard, V.; Moe, D.; Chakrabarti, D. Two Plasmodium falciparum ribonucleotide reductase small subunits, PfR2 and PfR4, interact with each other and are components of the in vivo enzyme complex (2005), J. Mol. Biol., 347, 749-758.
[Larsson 2004] Larsson, K.M.; Jordan, A.; Eliasson, R.; Reichard, P.; Logan, D.T.; Nordlund, P. Structural mechanism of allosteric substrate specificity regulation in a ribonucleotide reductase (2004), Nat. Struct. Mol. Biol., 11, 1142-1149.
[Friedrich 2007] Friedrich, N.C.; Torrents, E.; Gibb, E.A.; Sahlin, M.; Sjoeberg, B.M.; Edgell, D.R. Insertion of a homing endonuclease creates a genes-in-pieces ribonucleotide reductase that retains function (2007), Proc. Natl. Acad. Sci. USA, 104, 6176-6181.
[Sen 2008] Sen, G.; Mukhopadhyay, S.; Ray, M.; Biswas, T. Quercetin interferes with iron metabolism in Leishmania donovani and targets ribonucleotide reductase to exert leishmanicidal activity (2008), J. Antimicrob. Chemother., 61, 1066-1075.
[Abbouni 2009] Abbouni, B.; Oehlmann, W.; Stolle, P.; Pierik, A.J.; Auling, G. Electron paramagnetic resonance (EPR) spectroscopy of the stable-free radical in the native metallo-cofactor of the manganese-ribonucleotide reductase (Mn-RNR) of Corynebacterium glutamicum (2009), Free Radic. Res., 43, 943-950.
[Cotruvo 2011] Cotruvo, J.A.; Stubbe, J. Escherichia coli class Ib ribonucleotide reductase contains a dimanganese(III)-tyrosyl radical cofactor in vivo (2011), Biochemistry, 50, 1672-1681.
[Zhang 2011] Zhang, Y.; Stubbe, J. Bacillus subtilis class Ib ribonucleotide reductase is a dimanganese(III)-tyrosyl radical enzyme (2011), Biochemistry, 50, 5615-5623.
[Sanchez-Romero 2011] Sanchez-Romero, M.A.; Molina, F.; Jimenez-Sanchez, A. Organization of ribonucleoside-diphosphate reductase during multifork chromosome replication in Escherichia coli (2011), Microbiology, 157, 2220-2225.
[Riera 1997] Riera, J.; Robb, F.T.; Weiss, R.; Fontecave, M. Ribonucleotide reductase in the archaeon Pyrococcus furiosus: a critical enzyme in the evolution of DNA genomes? (1997), Proc. Natl. Acad. Sci. USA, 94, 475-478.
[Parker 2014] Parker, M.J.; Zhu, X.; Stubbe, J. Bacillus subtilis class Ib ribonucleotide reductase: high activity and dynamic subunit interactions (2014), Biochemistry, 53, 766-776.
[Kan 2011] Kan, S.C.; Yu, L.K.; Chen, J.H.; Hu, H.Y.; Hsu, W.H. Mutational analysis of splicing activities of ribonucleotide reductase alpha subunit protein from lytic bacteriophage P1201 (2011), Curr. Microbiol., 62, 1282-1286.
[Crona 2011] Crona, M.; Torrents, E.; Rohr, A.K.; Hofer, A.; Furrer, E.; Tomter, A.B.; Andersson, K.K.; Sahlin, M.; Sjoeberg, B.M. NrdH-redoxin protein mediates high enzyme activity in manganese-reconstituted ribonucleotide reductase from Bacillus anthracis (2011), J. Biol. Chem., 286, 33053-33060.
[Lofstad 2016] Lofstad, M.; Gudim, I.; Hammerstad, M.; R?hr, A.K.; Hersleth, H.P. Activation of the class Ib ribonucleotide reductase by a flavodoxin reductase in Bacillus cereus (2016), Biochemistry, 55, 4998-5001 .
[Alnajar 2017] Alnajar, S.; Khadka, B.; Gupta, R. Ribonucleotide reductases from bifidobacteria contain multiple conserved indels distinguishing them from all other organisms In silico analysis of the possible role of a 43 aa bifidobacteria-specific insert in the class III RNR homolog (2017), Front. Microbiol., 8, 1409 .
[Makhlynets 2014] Makhlynets, O.; Boal, A.; Rhodes, D.; Kitten, T.; Rosenzweig, A.; Stubbe, J. Streptococcus sanguinis class Ib ribonucleotide reductase High activity with both iron and manganese cofactors and structural insights (2014), J. Biol. Chem., 289, 6259-6272 .